MetaCyc pathway: quercetin glucoside degradation (Allium)

2 reactions in ModelSEED biochemistry, ordered through shared intermediates.

1. rxn42448 | unnamed reaction | H2O + quercetin 3,4'-O-diglucoside <=> D-Glucose + quercetin 4'-O-glucoside | dG'0 13.6 +/- 0.4 kcal/mol (eQuilibrator)
2. rxn46972 | unnamed reaction | H2O + H+ + quercetin 4'-O-glucoside <=> D-Glucose + Quercetin

Classes: Flavonoid Degradation; Secondary Metabolite Degradation; Degradation/Utilization/Assimilation